# hsa-miR-6794-3p

Organism: Homo sapiens
Source: miRTarBase
Content: experimentally tested microRNA to target interactions; genes are those of the organism named

Weak evidence from HITS-CLIP, PMID 19536157 (22):
B3GALNT1 CDK13 CHRNE DGCR6L EED GPR137C KLHDC4 MAK16 MT1A MYO9B NOTCH2 PPP6R1 RAB21 RBM41 RGS6 SACK1F SEC24A SPOPL SUSD5 THRB ZNF160 ZNF260

Weak evidence from HITS-CLIP, PMID 21572407 (3):
- ANKRD36 (ankyrin repeat domain 36)
- COL13A1 (collagen type XIII alpha 1 chain)
- ST3GAL1 (ST3 beta-galactoside alpha-2,3-sialyltransferase 1)

Weak evidence from HITS-CLIP, PMID 23313552 (2):
- ATP5MC1 (ATP synthase membrane subunit c locus 1)
- RAN (RAN, member RAS oncogene family)

Weak evidence from HITS-CLIP, PMID 23824327 (59):
- IGF1R (insulin like growth factor 1 receptor)
- H2BC5 (H2B clustered histone 5)
- ANGPTL7 (angiopoietin like 7)
- ZNF518B (zinc finger protein 518B)
- VAPA (VAMP associated protein A)
- ALDOA (aldolase, fructose-bisphosphate A)
- IKZF3 (IKAROS family zinc finger 3)
- YARS2 (tyrosyl-tRNA synthetase 2)
- DGKH (diacylglycerol kinase eta)
- STC2 (stanniocalcin 2)
- ADAMTS4 (ADAM metallopeptidase with thrombospondin type 1 motif 4)
- FOXI2 (forkhead box I2)
- HYPK (huntingtin interacting protein K)
- PELI1 (pellino E3 ubiquitin protein ligase 1)
- PLAAT3 (phospholipase A and acyltransferase 3)
- GYS2 (glycogen synthase 2)
- CHD9 (chromodomain helicase DNA binding protein 9)
- ISCA2 (iron-sulfur cluster assembly 2)
- SLC35B4 (solute carrier family 35 member B4)
- SPIB (Spi-B transcription factor)
- POU2F2 (POU class 2 homeobox 2)
- SLC25A33 (solute carrier family 25 member 33)
- C2CD2 (C2 calcium dependent domain containing 2)
- ERVMER34-1 (endogenous retrovirus group MER34 member 1, envelope)
- GATAD1 (GATA zinc finger domain containing 1)
- KLHL28 (kelch like family member 28)
- OXA1L (OXA1L mitochondrial inner membrane insertase)
- GMCL1 (germ cell-less 1, spermatogenesis associated)
- LMLN (leishmanolysin like peptidase)
- PPL (periplakin)
- NUDT3 (nudix hydrolase 3)
- GRK3 (G protein-coupled receptor kinase 3)
- KAT7 (lysine acetyltransferase 7)
- NUS1 (NUS1 dehydrodolichyl diphosphate synthase subunit)
- INKA2 (inka box actin regulator 2)
- PRR23A (proline rich 23A)
- ELP2 (elongator acetyltransferase complex subunit 2)
- MRM3 (mitochondrial rRNA methyltransferase 3)
- TRUB2 (TruB pseudouridine synthase family member 2)
- SKAP2 (src kinase associated phosphoprotein 2)
- TIMM8A (translocase of inner mitochondrial membrane 8A)
- BRMS1L (BRMS1 like transcriptional repressor)
- C1orf216 (chromosome 1 open reading frame 216)
- FHL2 (four and a half LIM domains 2)
- PIWIL1 (piwi like RNA-mediated gene silencing 1)
- LRRC2 (leucine rich repeat containing 2)
- UNC5B (unc-5 netrin receptor B)
- FBXL16 (F-box and leucine rich repeat protein 16)
- KLHL4 (kelch like family member 4)
- AGO3 (argonaute RISC catalytic component 3)
- ZC3H13 (zinc finger CCCH-type containing 13)
- GBP6 (guanylate binding protein family member 6)
- KBTBD6 (kelch repeat and BTB domain containing 6)
- SLC35E1 (solute carrier family 35 member E1)
- UBE2G2 (ubiquitin conjugating enzyme E2 G2)
- TMEM250 (transmembrane protein 250)
- CCDC174 (coiled-coil domain containing 174)
- YIPF4 (Yip1 domain family member 4)
- ZNF273 (zinc finger protein 273)

Weak evidence from HITS-CLIP, PMID 24906430 (1):
YAE1

Weak evidence from HITS-CLIP, PMID 27418678 (29):
- ARFGEF3 (ARFGEF family member 3)
- BTBD19 (BTB domain containing 19)
- CNDP1 (carnosine dipeptidase 1)
- DENND4C (DENN domain containing 4C)
- FAM241A (family with sequence similarity 241 member A)
- H6PD (hexose-6-phosphate dehydrogenase/glucose 1-dehydrogenase)
- HOOK3 (hook microtubule tethering protein 3)
- ISY1 (ISY1 spliceosome associated protein)
- LONP2 (lon peptidase 2, peroxisomal)
- LSM10 (LSM10, U7 small nuclear RNA associated)
- LYRM4 (LYR motif containing 4)
- MCM4 (minichromosome maintenance complex component 4)
- METTL2B (methyltransferase 2B, tRNA N3-cytidine)
- MON1B (MON1 vesicular trafficking associated B)
- PIAS2 (protein inhibitor of activated STAT 2)
- PIGX (phosphatidylinositol glycan anchor biosynthesis class X)
- PRRT3 (proline rich transmembrane protein 3)
- PTPN14 (protein tyrosine phosphatase non-receptor type 14)
- PVR (PVR cell adhesion molecule)
- RAD50 (RAD50 double strand break repair protein)
- SACK1D (scaffolding CK1 anchoring protein D)
- SLC38A7 (solute carrier family 38 member 7)
- SMAGP (small cell adhesion glycoprotein)
- TEX22 (testis expressed 22)
- TTLL12 (tubulin tyrosine ligase like 12)
- VSTM4 (V-set and transmembrane domain containing 4)
- ZFP14 (ZFP14 zinc finger protein)
- ZNF554 (zinc finger protein 554)
- ZNF708 (zinc finger protein 708)

Weak evidence from HITS-CLIP, PMID 28735896 (1):
TMCC2

Weak evidence from PAR-CLIP, PMID 20371350 (1):
ITGA9

Weak evidence from PAR-CLIP, PMID 21572407 (3):
- ATG10 (autophagy related 10)
- CNOT6L (CCR4-NOT transcription complex subunit 6 like)
- CREBL2 (cAMP responsive element binding protein like 2)

Weak evidence from PAR-CLIP, PMID 22012620 (9):
PHF12, ACVR1C, SLC37A3, EFNA5, SUB1, UCP1, SRARP, PARVB, CFAP97D1

Weak evidence from PAR-CLIP, PMID 22100165 (2):
- GPR107 (G protein-coupled receptor 107)
- SELENOF (selenoprotein F)

Weak evidence from PAR-CLIP, PMID 23446348 (2):
- TMEM151B (transmembrane protein 151B)
- DNAJA1 (DnaJ heat shock protein family (Hsp40) member A1)

Weak evidence from PAR-CLIP, PMID 23592263 (3):
MKNK2, PPP2R5E, TSC22D3

Weak evidence from PAR-CLIP, PMID 26701625 (2):
GRK2 TSEN54

Weak evidence from PAR-CLIP, PMID 27292025 (20):
ALOX5AP BORCS7 COQ7 DBT DSTYK EEF2K EMC3 GRSF1 HEATR5A LYN MCM8 NKD1 NOL10 ORAI2 PRPF38A REL S1PR1 TCAIM ZDHHC15 ZNF347
